Organism: Arabidopsis thaliana
Source: AraCyc PMN 17

Reaction steps:
1. S-adenosyl-L-methionine + (8S)-8-amino-7-oxononanoate <=> S-adenosyl-4-methylsulfanyl-2-oxobutanoate + (7R,8S)-diaminononanoate (EC 2.6.1.62)
   enzyme: adenosylmethionine-8-amino-7-oxononanoate transaminase, encoded by BIO1 (AT5G57590); evidence: PMID 2909401, 8676868, 17993549. Note: An embryo-lethal mutant of Arabidopsis thaliana, referred to as bio1, can be rescued by the addition of biotin and dethiobiotin to arrested embryos [PMID 2909401]. The biotin-auxotroph plants produced phenotypically normal seeds with fertile flowers when treated with biotin in vitro as well as when grown in soil. It has been shown that bio1 embryos contain virtually no biotin indicating a biochemical defect in biotin synthesis rather than a developmental arrest in embryonic lethals. The fact that arrested embryos could be rescued by biotin, dethiobiotin and 7,8-diaminopelargonic acid (DAPA) but not by 7-keto-8-aminopelargonic acid (KAPA) points to a metabolic block prior to the conversion of DAPA to dethiobiotin. The mutant is therefore defective in the 7,8-diaminopelargonic acid aminotransferase [PMID 2909401] [PMID 8676868]. This enzyme is actually encoded by a bi-functional BIO1-BIO3 locus that has two genes required for two sequential steps in the biotin biosynthesis pathway [PMID 17993549].
   enzyme: adenosylmethionine-8-amino-7-oxononanoate transaminase, encoded by POP3
2. (7R,8S)-diaminononanoate + CO2 + ATP => dethiobiotin + phosphate + ADP + 3 H+ (EC 6.3.3.3)
   enzyme: Bifunctional dethiobiotin synthetase/7,8-diamino-pelargonic acid aminotransferase, mitochondrial, encoded by BIO1 (AT5G57590); evidence: PMID 2909401, 8676868, 17993549. Note: An embryo-lethal mutant of Arabidopsis thaliana, referred to as bio1, can be rescued by the addition of biotin and dethiobiotin to arrested embryos [PMID 2909401]. The biotin-auxotroph plants produced phenotypically normal seeds with fertile flowers when treated with biotin in vitro as well as when grown in soil. It has been shown that bio1 embryos contain virtually no biotin indicating a biochemical defect in biotin synthesis rather than a developmental arrest in embryonic lethals. The fact that arrested embryos could be rescued by biotin, dethiobiotin and 7,8-diaminopelargonic acid (DAPA) but not by 7-keto-8-aminopelargonic acid (KAPA) points to a metabolic block prior to the conversion of DAPA to dethiobiotin. The mutant is therefore defective in the 7,8-diaminopelargonic acid aminotransferase [PMID 2909401] [PMID 8676868]. This enzyme is actually encoded by a bi-functional BIO1-BIO3 locus that has two genes required for two sequential steps in the biotin biosynthesis pathway [PMID 17993549].
3. S-adenosyl-L-methionine + a sulfurated [sulfur carrier] + dethiobiotin + 2 reduced [2Fe-2S] ferredoxin + H+ => an unsulfurated [sulfur carrier] + 4,5-secobiotin + 5'-deoxyadenosine + L-methionine + 2 oxidized [2Fe-2S] ferredoxin
   no enzyme is linked to this step in the database
4. S-adenosyl-L-methionine + 4,5-secobiotin => biotin + 5'-deoxyadenosine + L-methionine + H+
   no enzyme is linked to this step in the database

Genes (8): BIO1, POP3, BIO2, MFDX2, AT4G32360, MFDX1, NFS1, FdC1

The pathway described above is: biotin biosynthesis from 8-amino-7-oxononanoate I

Identifier: PWY0-1507
Pathway class: Biotin Biosynthesis
Linked pathways: L-alanine -> L-alanine biosynthesis II -> L-alanine biosynthesis III
References: PMID 11706201, 15012185, 8676868, 11322938, 8223585, 8680961, 9428635, 12714594, 12644697, 0009501126, 9920791, 16299174, 4921568, 15850974, 14967042, 16533066, 30218044, 8763940, 11320134, 8161820, 20693992

Summary:
Supporting evidence for this pathway in Arabidopsis thaliana col: This pathway is on the list of Common Viridiplantae Pathways (CVP) generated for the COMET project, which includes pathways that are thought to be present in all or most Viridiplantae species including algae. All UPP pathways are automatically imported into databases regardless of Pathologic predictions. Summary from MetaCyc: General Background Biotin is a water soluble, heterocyclic cofactor for a small number of enzymes that facilitate the transfer of CO2 during carboxylation, decarboxylation, and transcarboxylation reactions involved in fatty acid and carbohydrate metabolism [PMID 11706201, 15012185]. The biotin-requiring enzymes identified so far (including acetyl-CoA carboxylase complex, methylcrotonyl-CoA carboxylase, propionyl-CoA carboxylase, and pyruvate carboxylase) play essential roles in cell metabolism [PMID 8676868]. Biotin may also have functions in metabolism other than its mere catalytic role as an enzyme cofactor. It has been shown that biotin also carries out non-catalytic functions in the expression of methylcrotonyl-CoA carboxylase in Arabidopsis biotin-auxotroph mutants, by modulating and regulating gene expression [PMID 12644697]. Biotin biosynthesis is found in plants, bacteria, and certain archaea and fungi. Although animals and most fungi cannot synthesize their own biotin, a daily intake is required for normal growth and development [PMID 11322938]. The biotin biosynthetic pathway has been explored in detail in bacteria. Sequencing analysis and some experimental evidence suggests that the steps in bacterial biotin synthesis are conserved in plants [PMID 11322938]. About This Pathway Biotin consists of two fused heterocyclic rings and a pentanoate side chain, derived from a pimelate-like structure. The early steps of the pathway are responsible for the synthesis of the precursor pimelate moiety, and are described in the pathways 8-amino-7-oxononanoate biosynthesis I and 8-amino-7-oxononanoate biosynthesis III. The late steps of the pathway, which are responsible for forming the two rings in the structure of biotin, are described here. The first step in this part of the pathway involves the unusual use of the common methyl-group donor S-adenosyl-L-methionine as an amino-group donor, a reaction catalyzed by the EG10117-encoded EC 2.6.1.62 [PMID 1092681, 1092682, 12379100]. This product of this reaction, (7R,8S)-diaminononanoate, is the target of a unique carboxylase, the EG10120-encoded EC 6.3.3.3. This enzye catalyzes the first ring closure by a carboxylation reaction that does not require biotin as a prosthetic group, forming dethiobiotin [PMID 4921568]. The ultimate step in the pathway is catalyzed by EC 2.8.1.6, encoded by EG10118. This enzyme inserts a sulfur atom between C6 and C9 of dethiobiotin in a S-adenosyl-L-methionine-dependent reaction. It has not been possible to reconstitute a catalytic reaction of this enzyme in vitro, and there is some uncertainty regarding the reaction mechanism, cofactor requirements, and the source of the sulfur atom [PMID 15850974]. However, recent experiments have suggested that a a [2Fe-2S] iron-sulfur cluster of the enzyme is the source of the sulfur atom. Consistent with its proposed role as the sulfur donor, degradation of the [2Fe-2S] cluster [PMID 14967042] as well as exchange of sulfur atoms between the [2Fe-2S] and [4Fe-4S] clusters [PMID 16533066] is observed during turnover of the enzyme. Recently detailed analysis of biotin biosynthetic genes was done with several additional bacterial species, as well as in the archaeon Candidatus Nitrososphaera gargensis [PMID 30218044]. There is much variation in the organization of the genes involved: In some cases all of the bio genes are organized within a single transcription unit (such as Bacillus subtilis [PMID 8763940] and Mesorhizobium loti [PMID 11320134]), while in other cases the genes are organized in multiple operons, sometimes at different locations in the chromosome. Some organisms even lack some of the genes - for example, Corynebacterium glutamicum seems to lack the bioC, bioH, and bioF genes [PMID 8161820]. The difference between the biosynthetic pathways of Gram-negative bacteria (biotin biosynthesis I) and Gram-positive bacteria (biotin biosynthesis II) is upstream of the precursor (8S)-8-amino-7-oxononanoate. Gram-positive bacteria generate (8S)-8-amino-7-oxononanoate from pimelate as described in 8-amino-7-oxononanoate biosynthesis III, while in Gram-negative bacteria (8S)-8-amino-7-oxononanoate is synthesized from malonyl-CoA in a pathway described in 8-amino-7-oxononanoate biosynthesis I [PMID 20693992]. About This Pathway in Plants The biotin pathway has been investigated using biotin-auxotroph mutants of Arabidopsis thaliana. It could be shown that two enzymes correspond to certain mutations - G-12146, which has been shown to encode the enzyme 7,8-diaminopelargonic acid aminotransferase [PMID 8676868], and bio2, which encodes the biotin synthase [PMID 8680961, 0009501126]. Biotin synthase is the only enzyme of the pathway which has been investigated in plants on the molecular level [PMID 8680961, 9428635, 11706201, 12714594]. Biotin synthase activity could be clearly demonstrated in Arabidopsis utilizing the synthase and accessory proteins from Escherichia coli [PMID 11706201]. It has been shown that mitochondrial components are necessary for the function of the enzyme, acting similar to the flavodoxin reduction system found in Escherichia coli. The mitochondrial components identified were adrenodoxin, adrenodoxin reductase and cystein desulfurase (Nfs1) which proved to be essential for the plant biotin synthase reaction and accommodates the cellular location of the enzyme [PMID 12714594].
